TRIM2 (tripartite motif containing 2)
Signalling relations curated in SPIKE. Organism: Homo sapiens.

- Upstream: MYC inhibits (-) TRIM2 by transcription regulation. MYC putative target genes [Zeller 2006, PMID 17093053]
- Interacts with: UBE2D3 (Y2H) [PMID 19549727]; UBE2E1 (Y2H) [PMID 19549727]; UBE2D1 (Y2H) [PMID 19549727]; UBE2D2 (Y2H) [PMID 19549727]; UBE2E3 (Y2H) [PMID 19549727]; SIRPA (IP) [PMID 16189514]; UBE2D4 (Y2H) [PMID 19549727]; UBE2L6 (Y2H) [PMID 19549727]; TNIK (Y2H) [PMID 17145710]; PIK3R6 (Y2H) [PMID 16189514]